Causal activity model. Organism: Danio rerio.

1. activity of gabra3 [PMID 35106556]
   is causally upstream of or within thigmotaxis [PMID 35106556]

Gene products: gabra3

Model: Regulation of touch response enabled by gabra3 Drer